The Zinc (Zn2+)-Iron (Fe2+) Permease (ZIP) Family (TC 2.A.5)

Transporter Classification Database family. Class 2: Electrochemical Potential-driven Transporters; subclass 2.A: Porters (uniporters, symporters, antiporters).

Most members of the ZIP family consist of 220-650 amino acyl residues with eight putative transmembrane spanners. However, LIV1 of man has been reported to have only 6 TMSs, although it exhibits 8 hydrophobic peaks, and the IAA-alanine resistance protein 1 (Iar1 of A. thaliana) also exhibits 8 TMSs (Lasswell et al., 2000). They are derived from animals, plants, yeast, bacteria and archaea. They comprise a diverse family, with several paralogues in any one organism (e.g., 14 in mammals, at least 5 in Caenorhabditis elegans and Arabidopsis thaliana, and two in Saccharomyces cervisiae). The various mammalian paralogues fall into four subfamilies and are found in a variety of cell types, cell locations and tissues, and some are responsive to hormones and cytokines. Thus, Zip6 (LIV1) is estrogen responsive in breast cancer cells and is related to metastasis in lymph nodes. Zip8 (Big M103) is TNFα and endotoxin induced in monocytes. The two S. cerevisiae proteins, Zrt1 and Zrt2, both probably transport Zn2+ with high specificity, but Zrt1 transports Zn2+ with ten-fold higher affinity than Zrt2. Some members of the ZIP family have been shown to transport Zn2+ while others transport Fe2+, and a few have been shown to transport a range of metal ions. One human protein member of the ZIP family is designated 'growth arrest inducible gene product,' but its presumed transport activity has not been identified. A second human protein, Zip4, is a Zn2+ uptake permease and a disease protein (Cousins et al., 2006). Histidine-rich repeats are found in extracellular N- and C-termini as well as a long intracellular loop, and Zip14 has an extra extracellular his-rich loop. One family of mammalian Zip proteins (the LZT family) has a metaprotease motif (HEXPHEXGD) that may allow them to function as matrix metaloproteases. Zip10 has C2H2 zinc finger and cytochrome c motifs in its first TMS (Cousins et al., 2006).

The energy source for transport has not been characterized, but these systems probably function as secondary carriers. They do not require ATP (Cousins et al., 2006). In one study, uptake of Zn2+ via the hZip2 permease was energy independent, independent of Na+ and K+ gradients, but stimulated by HCO3- (Gaither and Eide, 2000). The authors propose a Zn2+:HCO3- symport mechanism. hZip1 is the major Zn2+ uptake system in many human tissues (Gaither and Eide, 2001).

Mice deficient in Zn transporter Slc39a13/Zip13 show changes in bone, teeth, and connective tissues, reminiscent of the clinical spectrum of human Ehlers-Danlos syndrome (EDS), of some features of osteogenesis imperfecta and Zn deficient disorders. The Zip13 knockout (Zip13-KO) mice show defects in the function of osteoblasts, chondrocytes, odontoblasts and fibroblasts. Zip13 protein is localized to the Golgi in the corresponding cells. Impairment in BMP and TGF-beta signaling were observed in Zip13-KO cells (Fukada et al., 2008).

The generalized transport reaction for members of the ZIP family is:

Me2+ (out) + (pmf) → Me2+ (in).